# uncharacterized protein
KEGG ortholog K06960

[Functional classification]
  KEGG Orthology (KO) > Not Included in Pathway or Brite > Poorly characterized > Function unknown

[Genes in model organisms]
  Bacillus subtilis subsp. subtilis 168: ylqC
  Mycobacterium tuberculosis H37Rv: Rv2908c
  Synechocystis sp. PCC 6803: slr0287

[Cross-references]
  COG: COG1837
